A KEGG ortholog group

## Pathways
* Viral life cycle - HIV-1 (map03250)

## Functional classification
* KEGG Orthology (KO) > Brite Hierarchies > Protein families: genetic information processing > Membrane trafficking
* Membrane trafficking > Autophagy > Other autophagy associated proteins > Others

Name of this ortholog: fasciculation and elongation protein zeta-1
KEGG ortholog K25663
Symbol: FEZ1

## Genes in model organisms
* Homo sapiens (human): FEZ1
* Mus musculus (house mouse): Fez1
* Rattus norvegicus (rat): Fez1
* Danio rerio (zebrafish): fez1

## References
* Bloom L and Horvitz HR. The Caenorhabditis elegans gene unc-76 and its human homologs define a new gene family involved in axonal outgrowth and fasciculation. Proc Natl Acad Sci U S A 94:3414-9 (1997) PMID:9096408
